Pathway figure: Ductular reaction in non-alcoholic steatohepatitis
Paper: Mechanisms of ductular reaction in non-alcoholic steatohepatitis. Yue Chen, et al. World J Gastroenterol. 2022 May 21;28(19):2088-2099. PMC9134136, F2
Text mining of the figure suggests these Homo sapiens genes: MST1, SAV1, LATS1, LATS2, CTNNB1, SMO, GLI3, GLI2, HGF

Caption: A series of highly conserved signaling pathways in the ductular reaction which promotes the occurrence of non-alcoholic fatty liver disease and aggravates the prognosis of non-alcoholic steatohepatitis (Created with BioRender.com). A: The Notch signaling pathway regulates expression of genes, such as the Hes and Hey-related family, to determine cell differentiation and function, maintain liver homeostasis, repair liver damage, and regulate liver metabolism, inflammation, and cancer; B: The Hippo/YAP-TAZ signaling pathway can regulate liver size, metabolism, cell proliferation, cell migration, the epithelial-mesenchymal transition, and formation of the extracellular matrix and cytoskeleton formation, etc; C: The Wnt/β-catenin signaling pathway affects liver development and physiological functions of all liver disease stages, from initial injury and inflammation to fibrosis, cirrhosis and tumor occurrence; D: The hedgehog signaling pathway affects cell proliferation, migration, and differentiation; E: The HGF/c-Met signaling pathway activates multiple intracellular signaling pathways and affect cell proliferation, migration, and differentiation; F: The TWEAK/Fn14 signaling pathway regulates tissue inflammation and damage repair in addition to cell survival and death. HPC: Hepatic progenitor cell; NASH: Non-alcoholic steatohepatitis.
